# LiuR regulon

Organism: Aeromonas salmonicida subsp. salmonicida A449
Source: RegPrecise 3
Regulator type: Transcription factor
Regulation mode: repressor
Size: 22 genes in 7 operons
Method: comparative genomics reconstruction; positions are relative to the first gene's start codon

Regulated operons:
Operon ivdA
  Site: CCTTACCCAAACGTCAAC at -89 (score 5)
  ivdA (ASA_2159): 3-ketoacyl-CoA thiolase [isoleucine degradation] (EC 2.3.1.16)
Operon prpB-prpC-prpD
  Sites: ATTGACGTTAACGTAAAC at -60 (score 5.8); GTTAACGTAAACGTGATA at -54 (score 4.6)
  prpB (ASA_2041): Methylisocitrate lyase (EC 4.1.3.30)
  prpC (ASA_2040): 2-methylcitrate synthase (EC 2.3.3.5)
  prpD (ASA_2039): 2-methylcitrate dehydratase (EC 4.2.1.79)
Operon ivdB-ivdC-ivdD-ivdE-ivdF-ivdG
  Sites: GTTTACGTTAGCGTAAAC at -158 (score 6.2); GTTAGCGTAAACGTAAAT at -152 (score 4.8)
  ivdB (ASA_1913): Methylmalonate-semialdehyde dehydrogenase (EC 1.2.1.27)
  ivdC (ASA_1914): Branched-chain acyl-CoA dehydrogenase (EC 1.3.99.12)
  ivdD (ASA_1915): 3-hydroxyisobutyryl-CoA hydrolase (EC 3.1.2.4)
  ivdE (ASA_1916): Enoyl-CoA hydratase/isomerase family protein
  ivdF (ASA_1917): 3-hydroxyisobutyrate dehydrogenase (EC 1.1.1.31)
  ivdG (ASA_1918): 3-hydroxyacyl-CoA dehydrogenase [isoleucine degradation] (EC 1.1.1.35)
Operon etfB-etfA
  Site: GTTTACGTAAACGTAAAG at -86 (score 6.3)
  etfB (ASA_1856): Electron transfer flavoprotein, beta subunit
  etfA (ASA_1857): Electron transfer flavoprotein, alpha subunit
Operon etfD
  Site: CTTTACGTTTACGTAAAC at -58 (score 6.3)
  etfD (ASA_1855): Electron transfer flavoprotein-ubiquinone oxidoreductase (EC 1.5.5.1)
Operon liuA-liuB-liuC-liuD-liuE-liuR1-ASA_1906-ASA_1905
  Sites: ATTTACGTTTACGCTAAC at -118 (score 4.8); GTTTACGCTAACGTAAAC at -112 (score 6.2)
  liuA (ASA_1912): Isovaleryl-CoA dehydrogenase (EC 1.3.99.10)
  liuB (ASA_1911): Methylcrotonyl-CoA carboxylase carboxyl transferase subunit (EC 6.4.1.4)
  liuC (ASA_1910): Methylglutaconyl-CoA hydratase (EC 4.2.1.18)
  liuD (ASA_1909): Methylcrotonyl-CoA carboxylase biotin-containing subunit (EC 6.4.1.4)
  liuE (ASA_1908): Hydroxymethylglutaryl-CoA lyase (EC 4.1.3.4)
  liuR1 (ASA_1907): Predicted transcriptional regulator LiuR of leucine degradation pathway, MerR family
  ASA_1906: Periplasmic binding protein
  ASA_1905: hypothetical protein
Operon liuR2
  Site: GTTGACGTTTGGGTAAGG at -61 (score 5)
  liuR2 (ASA_2160): Predicted transcriptional regulator LiuR of leucine degradation pathway, MerR family

Biological process: Branched-chain amino acid degradation
Regulator family: MerR
Regulator locus tag: ASA_2160, ASA_1907
Regulog: LiuR - Psychromonadaceae/Aeromonadales
